Reaction: 2-(L-Cystein-S-yl)-2-(1H-indol-3-yl)acetonitrile + [Reduced NADPH---hemoprotein reductase] + Oxygen <=> (R)-Dihydrocamalexate + Hydrogen cyanide + [Oxidized NADPH---hemoprotein reductase] + 2 H2O
KEGG reaction R11814

[Equation]
2-(L-Cystein-S-yl)-2-(1H-indol-3-yl)acetonitrile + [Reduced NADPH---hemoprotein reductase] + Oxygen <=> (R)-Dihydrocamalexate + Hydrogen cyanide + [Oxidized NADPH---hemoprotein reductase] + 2 H2O

[Compounds]
* H2O (C00001, H2O)
* Oxygen (C00007, O2)
* Hydrogen cyanide (C01326, CHN)
* [Reduced NADPH---hemoprotein reductase] (C03024)
* [Oxidized NADPH---hemoprotein reductase] (C03161)
* 2-(L-Cystein-S-yl)-2-(1H-indol-3-yl)acetonitrile (C21719, C13H13N3O2S)
* (R)-Dihydrocamalexate (C21722, C12H10N2O2S)

[Enzymes]
* camalexin synthase (EC 1.14.19.52)

[Comment]
* the first step of two-step reaction (see R11813, R11814+R11815)

[Cross-references]
* RHEA: 10455
